# lon regulon

Organism: Pseudomonas aeruginosa PAO1
Source: Abasy Atlas

Activated targets (3):
- hmp (PA2664), nitric oxide dioxygenase: strong evidence
- mexX (PA2019), periplasmic multidrug efflux lipoprotein: strong evidence
- mexY (PA2018), multidrug efflux protein: strong evidence

Repressed targets (1):
- hfq (PA4944), RNA-binding protein Hfq: strong evidence

Regulator gene: PA0779, ATP-dependent protease
